Organism: Homo sapiens
Source: UniProt tissue, tissue

Members (4):
CLPSL1, DEFB119, DEFB123, EDDM3A

Category: Corpus region